Organism: Erythrobacter litoralis (strain HTCC2594)

Sub-pathway: malonyl-CoA from acetyl-CoA
Step 1 of 1: Acetyl-coenzyme A carboxylase carboxyl transferase subunit alpha, gene accA (ELI_04990), UniProt Q2NB51, EC 2.1.3.15
  N(6)-carboxybiotinyl-L-lysyl-[protein] + acetyl-CoA = N(6)-biotinyl-L-lysyl-[protein] + malonyl-CoA [RHEA:54728]
  Location: Cytoplasm
  Evidence for the pathway: by sequence model
Step 1 of 1: Acetyl-coenzyme A carboxylase carboxyl transferase subunit beta, gene accD (ELI_07600), UniProt Q2N9M9, EC 2.1.3.15
  N(6)-carboxybiotinyl-L-lysyl-[protein] + acetyl-CoA = N(6)-biotinyl-L-lysyl-[protein] + malonyl-CoA [RHEA:54728]
  Cofactors: Zn(2+)
  Location: Cytoplasm
  Evidence for the pathway: by sequence model

Pathway: malonyl-CoA biosynthesis (lipid metabolism) in Erythrobacter litoralis (strain HTCC2594).
